XMP biosynthesis via salvage pathway in Nitratidesulfovibrio vulgaris (strain DP4) (Desulfovibrio vulgaris)

Class: Purine metabolism

Sub-pathway: XMP from xanthine
Step 1 of 1: Xanthine-guanine phosphoribosyltransferase, gene gpt (Dvul_1928), UniProt A1VES8, EC 2.4.2.-, 2.4.2.22
  guanine + 5-phospho-alpha-D-ribose 1-diphosphate => GMP + diphosphate [RHEA:25424]
  xanthine + 5-phospho-alpha-D-ribose 1-diphosphate => XMP + diphosphate [RHEA:10800]
  hypoxanthine + 5-phospho-alpha-D-ribose 1-diphosphate => IMP + diphosphate [RHEA:17973]
  Cofactors: Mg(2+)
  Location: Cell inner membrane; Peripheral membrane protein
  Function: Purine salvage pathway enzyme that catalyzes the transfer of the ribosyl-5-phosphate group from 5-phospho-alpha-D-ribose 1-diphosphate (PRPP) to the N9 position of the 6-oxopurines guanine and xanthine to form the corresponding ribonucleotides GMP (guanosine 5'-monophosphate) and XMP (xanthosine 5'-monophosphate), with the release of PPi. To a lesser extent, also acts on hypoxanthine.
  Evidence for the pathway: by sequence model
